SUB1: innate immunity interactions
Curated in InnateDB. Organism: Homo sapiens.

- CDK2 interacts with SUB1 (physical association). coimmunoprecipitation, embryonic stem cell line, PMID 21319273; affinity chromatography technology, PMID 21319273
- SUB1 interacts with IRF1 (physical association). chromatin immunoprecipitation assays, epithelial cell, cervical cancer cell line, PMID 15893730; cross-linking study, PMID 15893730
- SUB1 interacts with IRF4 (physical association; SUB1 dna). chromatin immunoprecipitation assays, B cell, myeloma cell line, PMID 18568025
- SUB1 interacts with TAF7 (physical association; TAF7 dna). chromatin immunoprecipitation assays, epithelial cell, cervical cancer cell line, PMID 15893730; cross-linking study, PMID 15893730